A drug

## Properties
  Formula: C15H20ClNO4
  Exact mass: 313.1081
  Mol weight: 313.77
  Source: Salinispora tropica

## Efficacy
  Antineoplastic, Proteasome inhibitor

## Targets
  PSMB1
  PSMB2
  PSMB5

## Pathways of the targets
  Proteasome (hsa03050)

## Class
  Antineoplastic
  DG03134  Proteasome inhibitor

The drug described above: Marizomib (USAN/INN)
KEGG drug D09640

## Classification
  Drug groups > Antineoplastic > DG03134  Proteasome inhibitor
  Target-based classification of drugs > Peptidases and inhibitors > Threonine peptidases > Proteasome family > PSMB2
  Target-based classification of drugs > Peptidases and inhibitors > Threonine peptidases > Proteasome family > PSMB5
  Target-based classification of drugs > Peptidases and inhibitors > Threonine peptidases > Proteasome family > PSMB1

## Cross-references
  CAS: 437742-34-2
  PubChem: 124490380
  LigandBox: D09640
